Variant: WNT10A mutation
KEGG variant 80326v1, Homo sapiens
Type: Loss of function
Gene: WNT10A  Wnt family member 10A

## Variations
- mutations; OmimVar: 606268

## Networks
- WNT signaling (nt06505)

## Diseases
- Tooth agenesis (H00625)
- Odontoonychodermal dysplasia (H00646)
- Schopf-Schulz-Passarge syndrome (H00781)

## References
- Yu M et al. Genetic analysis: Wnt and other pathways in nonsyndromic tooth agenesis. Oral Dis 25:646-651 (2019) doi:10.1111/odi.12931
- Martinez-Gil N et al. Wnt Pathway Extracellular Components and Their Essential Roles in Bone Homeostasis. Genes (Basel) 13:138 (2022) doi:10.3390/genes13010138
